Pathway figure: Inhibition of NF-kB/IL-6/JAK2/STAT3 Pathway and Epithelial-Mesenchymal Transition in Breast Cancer Cells by Azilsartan
Paper: Inhibition of NF-kB/IL-6/JAK2/STAT3 Pathway and Epithelial-Mesenchymal Transition in Breast Cancer Cells by Azilsartan. Rania Alaaeldin, et al. Molecules. 2022 Nov;27(22):7825. PMC9693603, F11
Possible Homo sapiens genes, matched automatically to the figure's text: JAK2, STAT3, MMP9, BCL2, BAX

Caption: Illustrative figure summarizes the molecular mechanism of the anti-proliferative, EMT inhibition, and apoptotic activities of azilsartan against breast cancer cells.
